Equation: N-acetyl-alpha-D-glucosamine + NAD(+) + H2O = N-acetyl-D-glucosaminate + NADH + 2 H(+)
Left side:
- N-acetyl-alpha-D-glucosamine [N-acetyl-α-D-glucosamine]: CHEBI:44278; formula C8H15NO6, charge 0; SMILES CC(=O)N[C@@H]1[C@@H](O)[C@H](O)[C@@H](CO)O[C@@H]1O
- NAD(+) [NAD(1−)]: CHEBI:57540; formula C21H26N7O14P2, charge -1; SMILES NC(=O)c1ccc[n+]([C@@H]2O[C@H](COP(=O)([O-])OP(=O)([O-])OC[C@H]3O[C@@H](n4cnc5c(N)ncnc54)[C@H](O)[C@@H]3O)[C@@H](O)[C@H]2O)c1
- H2O [water]: CHEBI:15377; formula H2O, charge 0; SMILES O
Right side:
- N-acetyl-D-glucosaminate: CHEBI:38439; formula C8H14NO7, charge -1; SMILES CC(=O)N[C@@H](C(=O)[O-])[C@@H](O)[C@H](O)[C@H](O)CO
- NADH [NADH(2−)]: CHEBI:57945; formula C21H27N7O14P2, charge -2; SMILES NC(=O)C1=CN([C@@H]2O[C@H](COP(=O)([O-])OP(=O)([O-])OC[C@H]3O[C@@H](n4cnc5c(N)ncnc54)[C@H](O)[C@@H]3O)[C@@H](O)[C@H]2O)C=CC1
- 2 x H(+) [hydron]: CHEBI:15378; formula H, charge 1; SMILES [H+]
Reaction SMILES (left to right): CC(=O)N[C@@H]1[C@@H](O)[C@H](O)[C@@H](CO)O[C@@H]1O.NC(=O)C1=CC=C[N+]([C@@H]2O[C@H](COP(=O)([O-])OP(=O)([O-])OC[C@H]3O[C@@H](N4C=NC5=C4N=CN=C5N)[C@H](O)[C@@H]3O)[C@@H](O)[C@H]2O)=C1.[H]O[H]>>CC(=O)N[C@@H](C(=O)[O-])[C@@H](O)[C@H](O)[C@H](O)CO.NC(=O)C1=CN([C@@H]2O[C@H](COP(=O)([O-])OP(=O)([O-])OC[C@H]3O[C@@H](N4C=NC5=C4N=CN=C5N)[C@H](O)[C@@H]3O)[C@@H](O)[C@H]2O)C=CC1.[H+].[H+]
Status: approved, chemically balanced.

Enzyme classification: EC 1.1.1.240, N-acetylhexosamine 1-dehydrogenase
Gene Ontology function: GO:0050120 N-acetylhexosamine 1-dehydrogenase activity
Cross-references: MetaCyc N-ACETYLHEXOSAMINE-1-DEHYDROGENASE-RXN; KEGG R01202
Comment: Published in: Horiuchi, T. and Kurokawa, T. Purification and characterization of N-acetyl-D-hexosamine dehydrogenase from Pseudomonas sp. no 53. Agric. Biol. Chem. 53 (1989) 1919–1925.
Rhea entry RHEA:23144.
